MNXR204607: reaction in the MetaNetX namespace

Reaction: Deleobuvir (MNXM1560594) [side 1] = Deleobuvir (MNXM1560594) [side 2]
Mass and charge balanced. Transport between compartments.
Compounds:
- Deleobuvir (MNXM1560594; vmhM:dlb), C34H33BrN6O3, charge 0, SMILES CN1C(C2(N=C(O)C3=CC4=C(C=C3)C(C3CCCC3)=C(C3=NC=C(Br)C=N3)N4C)CCC2)=NC2=C1C=C(/C=C/C(=O)O)C=C2

The same reaction in each source database:
- VMH DLBte: Deleobuvir [cytosol] => Deleobuvir [extracellular]
- VMH DLBtepp: Deleobuvir [cytosol] => Deleobuvir [periplasm]
- VMH DLBtex: Deleobuvir [extracellular] => Deleobuvir [periplasm]
